Caption: In well-differentiated, intestinal-type gastric cancer, histopathological studies indicated that chronic H. pylori infection progresses over decades through stages of chronic gastritis, atrophy, intestinal metaplasia, dysplasia, and cancer (). The development of cancer has been attributed to alterations in DNA caused by chronic inflammation, recruitment and engraftment of bone marrow–derived cells, an imbalance between epithelial cell proliferation and apoptosis, and, in a milieu of atrophy and achlorhydria, gastric colonization by enteric bacteria with nitrate reductase activity, which facilitates the formation of carcinogenic nitrosamines. Corpus-predominant atrophy, or the loss of specialized glandular cell types such as parietal and chief cells, appears to be the critical initiating step in the progression toward cancer. Adapted with permission from the New England Journal of Medicine ().
Paper: Inflammation, atrophy, and gastric cancer. James G. Fox, et al. J Clin Invest. 2007 Jan 2;117(1):60-69. PMC1716216, F2
Pathway figure: Inflammation, atrophy, and gastric cancer
